MetaCyc pathway: superpathway of fatty acids biosynthesis (E. coli)

60 reactions in ModelSEED biochemistry, ordered through shared intermediates.

1. rxn05324 | Dodecanoyl-[acyl-carrier protein]:malonyl-CoA C-acyltransferase(decarboxylating, oxoacyl- and enoyl-reducing) | NAD + Dodecanoyl-ACP <=> NADH + 2 H+ + (2E)-Dodecenoyl-[acp] | EC 1.3.1.9, 2.3.1.86
2. rxn05325 | Octanoyl-[acyl-carrier protein]:malonyl-CoA C-acyltransferase(decarboxylating, oxoacyl- and enoyl-reducing) | NAD + Octanoyl-ACP <=> NADH + H+ + (2E)-Octenoyl-[acp] | EC 1.3.1.9, 2.3.1.86
3. rxn05326 | Hexanoyl-[acyl-carrier protein]:malonyl-CoA C-acyltransferase(decarboxylating, oxoacyl- and enoyl-reducing) | NAD + Hexanoyl-ACP <=> NADH + H+ + (2E)-Hexenoyl-[acp] | EC 1.3.1.9, 2.3.1.86
4. rxn05330 | (3R)-3-Hydroxybutanoyl-[acyl-carrier-protein] hydro-lyase | D-3-Hydroxyhexanoyl-[acp] <=> H2O + (2E)-Hexenoyl-[acp] | EC 2.3.1.85, 2.3.1.86, 4.2.1.58, 4.2.1.59
5. rxn05331 | (3R)-3-Hydroxybutanoyl-[acyl-carrier-protein] hydro-lyase | D-3-Hydroxydodecanoyl-[acp] <=> H2O + (2E)-Dodecenoyl-[acp] | EC 2.3.1.85, 2.3.1.86, 4.2.1.58, 4.2.1.59, 4.2.1.60, 4.2.1.61
6. rxn05335 | (3R)-3-Hydroxypalmitoyl-[acyl-carrier-protein] hydro-lyase | HMA <=> H2O + (2E)-Tetradecenoyl-[acp] | EC 2.3.1.85, 2.3.1.86, 4.2.1.59, 4.2.1.61
7. rxn05337 | (3R)-3-Hydroxyhexanoyl-[acyl-carrier-protein]:NADP+ oxidoreductase | NADP + D-3-Hydroxyhexanoyl-[acp] <=> NADPH + 3-Oxohexanoyl-[acp] | EC 1.1.1.100, 2.3.1.85, 2.3.1.86
8. rxn05338 | (3R)-3-Hydroxydecanoyl-[acyl-carrier-protein]:NADP+ oxidoreductase | NADP + (R)-3-Hydroxydecanoyl-[acyl-carrier protein] <=> NADPH + H+ + 3-oxodecanoyl-acp | EC 1.1.1.100, 2.3.1.85, 2.3.1.86
9. rxn05340 | (3R)-3-Hydroxydodecanoyl-[acyl-carrier-protein]:NADP+ oxidoreductase | NADP + D-3-Hydroxydodecanoyl-[acp] <=> NADPH + 3-oxododecanoyl-acp | EC 1.1.1.100, 2.3.1.85, 2.3.1.86
10. rxn05342 | (3R)-3-Hydroxytetradecanoyl-[acyl-carrier-protein]:NADP+ oxidoreductase | NADP + HMA <=> NADPH + 3-oxotetradecanoyl-acp | EC 1.1.1.100, 2.3.1.85, 2.3.1.86
11. rxn05465 | Malonyl-CoA:[acyl-carrier-protein] S-malonyltransferase | H+ + Malonyl-CoA + ACP <=> CoA + Malonyl-acyl-carrierprotein- | EC 2.3.1.39, 2.3.1.85, 2.3.1.86
12. rxn05343 | Octanoyl-[acyl-carrier protein]:malonyl-[acyl-carrier-protein] C-acyltransferase (decarboxylating) | Octanoyl-ACP + Malonyl-acyl-carrierprotein- <=> CO2 + 3-oxodecanoyl-acp + ACP | EC 2.3.1.179, 2.3.1.180, 2.3.1.41, 2.3.1.85, 2.3.1.86
13. rxn06556 | Dodecanoyl-[acyl-carrier-protein] hydrolase | H2O + Dodecanoyl-ACP <=> H+ + ddca + ACP | EC 3.1.2.14, 3.1.2.21
14. rxn09452 | acyl-coenzyme A ligase | ATP + CoA + ddca <=> PPi + AMP + Lauroyl-CoA | EC 6.2.1.3; dG'0 -3.2 +/- 1.6 kcal/mol (dGPredictor)
15. rxn18936 | (3R)-3-hydroxyoctanoyl-[acyl-carrier protein] hydro-lyase (oct-2-enoyl-[acyl-carrier protein]-forming) | 3-Hydroxy-octanoyl-ACPs <=> H2O + (2E)-Octenoyl-[acp] | EC 4.2.1.59
16. rxn18937 | (3R)-3-hydroxypalmitoyl-[acyl-carrier-protein] hydro-lyase (hexadec-2-enoyl-[acyl-carrier protein]-forming) | R-3-Hydroxypalmitoyl-ACPs <=> H2O + H+ + (2E)-Hexadecenoyl-[acp] | EC 4.2.1.61
17. rxn08392 | trans hexadecenoyl-[acp] reductase | NADH + H+ + (2E)-Hexadecenoyl-[acp] <=> NAD + Palmitoyl-ACP | EC 1.3.1.9
18. rxn08436 | RXN-9549.c | H2O + Palmitoyl-ACP <=> Palmitate + ACP | EC 3.1.2.14
19. rxn00947 | Palmitate:CoA ligase (AMP-forming) | ATP + CoA + Palmitate <=> PPi + AMP + Palmitoyl-CoA | EC 6.2.1.3; dG'0 -3.2 +/- 1.6 kcal/mol (dGPredictor)
20. rxn19686 | beta-hydroxydecanoyl thioester dehydrase | (R)-3-Hydroxydecanoyl-[acyl-carrier protein] <=> H2O + Trans-D2-decenoyl-ACPs | EC 4.2.1.60
21. rxn18982 | beta-hydroxydecanoyl thioester dehydrase | Trans-D2-decenoyl-ACPs <=> Cis-delta-3-decenoyl-ACPs | EC 5.3.3.14
22. rxn26005 | RXN0-2141.c | H+ + Malonyl-acyl-carrierprotein- + Cis-delta-3-decenoyl-ACPs <=> CO2 + ACP + a 3-oxo-cis-delta5-dodecenoyl-[acp]
23. rxn26006 | RXN0-2142.c | NADPH + a 3-oxo-cis-delta5-dodecenoyl-[acp] <=> NADP + a 3-hydroxy cis delta5-dodecenoyl-[acp] | EC 1.1.1.100
24. rxn26007 | RXN0-2144.c | a 3-hydroxy cis delta5-dodecenoyl-[acp] <=> H2O + H+ + Trans-D3-cis-D5-dodecenoyl-ACPs | EC 4.2.1.59
25. rxn26008 | RXN0-2145.c | NADPH + Trans-D3-cis-D5-dodecenoyl-ACPs <=> NADP + H+ + Cis-Delta5-dodecenoyl-ACPs | EC 1.3.1.10
26. rxn21008 | RXN-10654.c | 2 H+ + Malonyl-acyl-carrierprotein- + Cis-Delta5-dodecenoyl-ACPs <=> CO2 + ACP + 3-oxo-cis-D7-tetradecenoyl-ACPs | EC 2.3.1.41
27. rxn21009 | RXN-10655.c | NADPH + 3-oxo-cis-D7-tetradecenoyl-ACPs <=> NADP + H+ + 3-hydroxy-cis-D7-tetraecenoyl-ACPs | EC 1.1.1.100
28. rxn21010 | RXN-10656.c | 3-hydroxy-cis-D7-tetraecenoyl-ACPs <=> H2O + Trans-D3-cis-D7-tetradecenoyl-ACPs | EC 4.2.1.59
29. rxn21011 | RXN-10657.c | NADPH + H+ + Trans-D3-cis-D7-tetradecenoyl-ACPs <=> NADP + Cis-Delta7-tetradecenoyl-ACPs | EC 1.3.1.10
30. rxn21012 | RXN-10658.c | 2 H+ + Malonyl-acyl-carrierprotein- + Cis-Delta7-tetradecenoyl-ACPs <=> CO2 + ACP + 3-oxo-cis-D9-hexadecenoyl-ACPs | EC 2.3.1.41
31. rxn21013 | RXN-10659.c | NADPH + 3-oxo-cis-D9-hexadecenoyl-ACPs <=> NADP + 3-hydroxy-cis-D9-hexaecenoyl-ACPs | EC 1.1.1.100
32. rxn21014 | RXN-10660.c | 3-hydroxy-cis-D9-hexaecenoyl-ACPs <=> H2O + Trans-D3-cis-D9-hexadecenoyl-ACPs | EC 4.2.1.59
33. rxn21015 | RXN-10661.c | NADPH + 3 H+ + Trans-D3-cis-D9-hexadecenoyl-ACPs <=> NADP + Palmitoleoyl-ACPs | EC 1.3.1.10
34. rxn17469 | FabF | Malonyl-acyl-carrierprotein- + Palmitoleoyl-ACPs <=> CO2 + ACP + 3-oxo-cis-vaccenoyl-ACPs | EC 2.3.1.179
35. rxn25641 | 3-oxo-octanoyl-[acyl-carrier protein] reductase | NADP + 3-Hydroxy-octanoyl-ACPs <=> NADPH + H+ + 3-oxooctanoyl-acp | EC 1.1.1.100
36. rxn25649 | 3-oxo-palmitoyl-[acyl-carrier protein] reductase | NADP + R-3-Hydroxypalmitoyl-ACPs <=> NADPH + H+ + 3-oxohexadecanoyl-acp | EC 1.1.1.100
37. rxn25661 | 3-oxo-cis-vaccenoyl-[acyl-carrier protein] reductase | NADP + R-3-hydroxy-cis-vaccenoyl-ACPs <=> NADPH + H+ + 3-oxo-cis-vaccenoyl-ACPs | EC 1.1.1.100
38. rxn25662 | 3-hydroxy-cis-vaccenoyl-[acyl-carrier protein] dehydratase | R-3-hydroxy-cis-vaccenoyl-ACPs <=> H2O + a cis-vaccen-2-enoyl-[acp] | EC 4.2.1.61
39. rxn25663 | RXN-9558.c | NADPH + H+ + a cis-vaccen-2-enoyl-[acp] <=> NADP + Cis-vaccenoyl-ACPs
40. rxn25660 | RXN-9555.c | H2O + Cis-vaccenoyl-ACPs <=> H+ + ACP + (Z)-11-octadecenoic acid | EC 3.1.2.14
41. rxn25747 | trans-delta2-decenoyl-[acp]-reductase | NAD + Decanoyl-ACP <=> NADH + H+ + Trans-D2-decenoyl-ACPs | EC 1.3.1.9
42. rxn25750 | trans tetradec-2-enoyl-[acp] reductase | NAD + Myristoyl-ACPs <=> NADH + 2 H+ + (2E)-Tetradecenoyl-[acp] | EC 1.3.1.9
43. rxn26091 | RXN0-5055.c | Acetyl-CoA + Carboxybiotin-BCCP <=> Malonyl-CoA + BCCP-dimers | EC 6.4.1.2
44. rxn46596 | unnamed reaction | Malonyl-CoA + ACP <=> CoA | EC 2.3.1.39
45. rxn46671 | unnamed reaction | Acetyl-CoA + carboxybiotin-L-lysine-in-BCCP-dimers <=> Malonyl-CoA + biotin-L-lysine-in-BCCP-dimers | EC 2.1.3.15
46. rxn05345 | dodecanoyl-[acyl-carrier-protein]:malonyl-[acyl-carrier-protein] C-acyltransferase (decarboxylating) | Dodecanoyl-ACP + Malonyl-acyl-carrierprotein- <=> CO2 + 3-oxotetradecanoyl-acp + ACP | EC 2.3.1.179, 2.3.1.180, 2.3.1.41, 2.3.1.85, 2.3.1.86
47. rxn05346 | butyryl-[acyl-carrier protein]:malonyl-[acyl-carrier-protein] C-acyltransferase (decarboxylating) | Butyryl-ACP + Malonyl-acyl-carrierprotein- <=> CO2 + 3-Oxohexanoyl-[acp] + ACP | EC 2.3.1.179, 2.3.1.180, 2.3.1.41, 2.3.1.85, 2.3.1.86
48. rxn05348 | Decanoyl-[acyl-carrier protein]:malonyl-[acyl-carrier-protein] C-acyltransferase (decarboxylating) | Decanoyl-ACP + Malonyl-acyl-carrierprotein- <=> CO2 + 3-oxododecanoyl-acp + ACP | EC 2.3.1.179, 2.3.1.180, 2.3.1.41, 2.3.1.85, 2.3.1.86
49. rxn05350 | hexanoyl-[acyl-carrier protein]:malonyl-[acyl-carrier-protein] C-acyltransferase (decarboxylating) | H+ + Hexanoyl-ACP + Malonyl-acyl-carrierprotein- <=> CO2 + 3-oxooctanoyl-acp + ACP | EC 2.3.1.179, 2.3.1.180, 2.3.1.41, 2.3.1.85, 2.3.1.86
50. rxn08766 | FabH | Acetyl-CoA + Malonyl-acyl-carrierprotein- <=> CoA + CO2 + Acetoacetyl-ACP | EC 2.3.1.180
51. rxn25637 | acetoacetyl-[acyl-carrier protein] reductase | NADPH + H+ + Acetoacetyl-ACP <=> NADP + Beta-3-hydroxybutyryl-ACPs | EC 1.1.1.100
52. rxn18935 | beta-hydroxybutyryl acyl carrier protein dehydrase | Beta-3-hydroxybutyryl-ACPs <=> H2O + Crotonyl-ACPs | EC 4.2.1.58
53. rxn25743 | crotonyl-[acp] reductase | NADH + H+ + Crotonyl-ACPs <=> NAD + Butyryl-ACP | EC 1.3.1.9
54. rxn25647 | 3-oxo-palmitoyl-[acyl-carrier protein] synthase | Malonyl-acyl-carrierprotein- + Myristoyl-ACPs <=> CO2 + 3-oxohexadecanoyl-acp + ACP | EC 2.3.1.41
55. rxn25653 | RXN-9550.c | H2O + Palmitoleoyl-ACPs <=> H+ + Palmitoleic acid + ACP | EC 3.1.2.14
56. rxn37651 | 1.3.1.9-RXN.c.araexp.Cis-vaccenoyl-ACPs_cis-vaccen-2-enoyl-ACPs | NAD + Cis-vaccenoyl-ACPs <=> NADH + H+ + a cis-vaccen-2-enoyl-[acp] | EC 1.3.1.9
57. rxn41055 | unnamed reaction | H+ + 3-hydroxy-cis-D7-tetraecenoyl-ACPs <=> H2O + Trans-D2-cis-D7-tetradecenoyl-ACPs
58. rxn44401 | unnamed reaction | NAD + Palmitoleoyl-ACPs <=> NADH + 3 H+ + Trans-D3-cis-D9-hexadecenoyl-ACPs
59. rxn46627 | unnamed reaction | NAD + H+ + Cis-Delta5-dodecenoyl-ACPs <=> NADH + Trans-D3-cis-D5-dodecenoyl-ACPs
60. rxn47308 | unnamed reaction | NAD + Cis-Delta7-tetradecenoyl-ACPs <=> NADH + Trans-D2-cis-D7-tetradecenoyl-ACPs

Classes: Fatty Acid Biosynthesis; Fatty Acid and Lipid Biosynthesis

Contains: (5Z)-dodecenoate biosynthesis I; cis-vaccenate biosynthesis; fatty acid biosynthesis initiation I; palmitate biosynthesis II (bacteria and plants); palmitoleate biosynthesis I (from (5Z)-dodec-5-enoate); superpathway of unsaturated fatty acids biosynthesis (E. coli)